MNXR114437: reaction in the MetaNetX namespace

Reaction: dTDP-3-amino-4-oxo-2,3,6-trideoxy-L-allose = dTDP-3-amino-2,3,6-trideoxy-D-threo-hexopyranos-4-ulose
Mass and charge balanced.
Compounds:
- dTDP-3-amino-4-oxo-2,3,6-trideoxy-L-allose (MNXM164741; chebi:192478), C16H25N3O13P2, charge 0, SMILES CC1=CN([C@H]2C[C@H](O)[C@@H](COP(=O)(O)OP(=O)(O)O[C@@H]3C[C@@H](N)C(=O)[C@H](C)O3)O2)C(=O)NC1=O
- dTDP-3-amino-2,3,6-trideoxy-D-threo-hexopyranos-4-ulose (MNXM7328; chebi:32332), C16H25N3O13P2, charge 0, SMILES CC1=CN([C@H]2C[C@H](O)[C@@H](COP(=O)(O)OP(=O)(O)O[C@@H]3C[C@@H](N)C(=O)[C@@H](C)O3)O2)C(=O)NC1=O

The same reaction in each source database:
- KEGG R11138: dTDP-3-amino-2,3,6-trideoxy-4-keto-D-glucose <=> dTDP-3-amino-4-oxo-2,3,6-trideoxy-L-allose
